Ceramide kinase (gene CERK, UniProt Q8TCT0, HMDBP01405, locus 22q13.31); also called Acylsphingosine kinase, LK4, Lipid kinase 4, hCERK

Organism: Homo sapiens
EC: 2.7.1.138
Location: Cytoplasm; Peripheral membrane protein; Membrane
General function: Involved in diacylglycerol kinase activity
Specific function: Catalyzes specifically the phosphorylation of ceramide to form ceramide 1-phosphate. Acts efficiently on natural and analog ceramides (C6, C8, C16 ceramides, and C8-dihydroceramide), to a lesser extent on C2-ceramide and C6-dihydroceramide, but not on other lipids, such as various sphingosines. Binds phosphoinositides
Domains: DAGK_cat (PF00781)

Associated metabolites
Calcium; Magnesium; Adenosine triphosphate; ADP; Cer(d18:1/12:0); Cer(d18:1/18:1(9Z)); Cer(d18:1/16:0); Cer(d18:1/18:0); Cer(d18:1/20:0); Cer(d18:1/22:0); Cer(d18:1/24:1(15Z)); Cer(d18:1/26:0); Cer(d18:1/24:0); Cer(d18:1/25:0); Cer(t18:0/16:0); Cer(d18:1/23:0); Dihydroceramide; Cer(d18:0/12:0); Cer(d18:0/14:0); Cer(d18:0/16:0); Cer(d18:0/18:0); Cer(d18:0/18:1(11Z)); Cer(d18:0/18:1(9Z)); Cer(d18:0/20:0); Cer(d18:0/22:0); Cer(d18:0/22:1(13Z)); Cer(d18:0/23:0); Cer(d18:0/24:0); Cer(d18:0/24:1(15Z)); Cer(d18:0/25:0); Cer(d18:0/26:0); Cer(d18:0/26:1(17Z)); Cer(d18:1/14:0); Cer(d18:1/18:1(11Z)); Cer(d18:1/22:1(13Z))

Pathways
Fabry disease (SMP00525); Gaucher Disease (SMP00349); Globoid Cell Leukodystrophy (SMP00348); Krabbe disease (SMP00526); Metachromatic Leukodystrophy (MLD) (SMP00347); Starch and sucrose metabolism (map00500)

Gene Ontology
Function: catalytic activity; diacylglycerol kinase activity; transferase activity; transferase activity, transferring phosphorus-containing groups; kinase activity
Process: signaling; signaling pathway; cell surface receptor linked signaling pathway; g-protein coupled receptor protein signaling pathway; activation of protein kinase c activity by g-protein coupled receptor protein signaling pathway

References
PMID 14702039, PMID 15489334, PMID 10591208, PMID 15461802, PMID 11258795, PMID 19168031, PMID 11956206